vitamin B6 metabolism (BRENDA pathway; reactions matched in BKMS-react)

- pyridoxal kinase (EC 2.7.1.35) [Homo sapiens PDXK; Mus musculus Pdxk; Saccharomyces cerevisiae S288C BUD16, BUD17; Escherichia coli K-12 pdxK, pdxY; Arabidopsis thaliana PK; Bacillus subtilis subsp. subtilis str. 168 pdxK]: ATP + pyridoxal = ADP + pyridoxal 5'-phosphate
   note: natural substrates
   ids: KEGG R00174; MetaCyc PYRIDOXKIN-RXN; SABIO-RK 729; BRENDA BR47774
- 4-phosphoerythronate dehydrogenase (EC 1.1.1.290) [Escherichia coli K-12 pdxB]: 4-phospho-D-erythronate + NAD+ = (3R)-3-hydroxy-2-oxo-4-phosphooxybutanoate + NADH + H+
   note: natural substrates
   ids: KEGG R04210; MetaCyc ERYTHRON4PDEHYDROG-RXN; BRENDA BR48652,BS378673
- erythrose-4-phosphate dehydrogenase (EC 1.2.1.72) [Escherichia coli K-12 epd]: D-erythrose 4-phosphate + NAD+ + H2O = 4-phosphoerythronate + NADH + 2 H+
   note: epd; natural substrates
   ids: KEGG R01825; MetaCyc ERYTH4PDEHYDROG-RXN; SABIO-RK 1909; BRENDA BR48654
- pyridoxine 5'-phosphate synthase (EC 2.6.99.2) [Escherichia coli K-12 pdxJ]: 1-deoxy-D-xylulose 5-phosphate + 3-amino-2-oxopropyl phosphate = pyridoxine 5'-phosphate + phosphate + 2 H2O
   note: natural substrates
   ids: KEGG R05838; MetaCyc PDXJ-RXN; BRENDA BR48673
- phosphoserine transaminase (EC 2.6.1.52) [Homo sapiens PSAT1; Mus musculus Psat1; Saccharomyces cerevisiae S288C SER1; Escherichia coli K-12 serC; Arabidopsis thaliana PSAT1, PSAT2; Bacillus subtilis subsp. subtilis str. 168 serC]: 4-phosphooxy-L-threonine + 2-oxoglutarate = (3R)-3-hydroxy-2-oxo-4-phosphooxybutanoate + L-glutamate
   note: natural substrates
   ids: KEGG R05085; MetaCyc PSERTRANSAMPYR-RXN; BRENDA BR52120,BS422428
- pyridoxal kinase (EC 2.7.1.35) [Homo sapiens PDXK; Mus musculus Pdxk; Saccharomyces cerevisiae S288C BUD16, BUD17; Escherichia coli K-12 pdxK, pdxY; Arabidopsis thaliana PK; Bacillus subtilis subsp. subtilis str. 168 pdxK]; hydroxymethylpyrimidine kinase (EC 2.7.1.49) [Saccharomyces cerevisiae S288C THI20, THI21; Escherichia coli K-12 thiD; Arabidopsis thaliana TH1; Bacillus subtilis subsp. subtilis str. 168 thiD]: ATP + pyridoxine = ADP + pyridoxine 5'-phosphate
   note: natural substrates
   ids: KEGG R01909; MetaCyc PNKIN-RXN; SABIO-RK 1963; BRENDA BS357525
- pyridoxal kinase (EC 2.7.1.35) [Homo sapiens PDXK; Mus musculus Pdxk; Saccharomyces cerevisiae S288C BUD16, BUD17; Escherichia coli K-12 pdxK, pdxY; Arabidopsis thaliana PK; Bacillus subtilis subsp. subtilis str. 168 pdxK]; hydroxymethylpyrimidine kinase (EC 2.7.1.49) [Saccharomyces cerevisiae S288C THI20, THI21; Escherichia coli K-12 thiD; Arabidopsis thaliana TH1; Bacillus subtilis subsp. subtilis str. 168 thiD]: ATP + pyridoxamine = ADP + pyridoxamine 5'-phosphate
   note: natural substrates
   ids: KEGG R02493; MetaCyc PYRAMKIN-RXN; BRENDA BS357527
- pyridoxal 5'-phosphate synthase (glutamine hydrolysing) (EC 4.3.3.6) [Saccharomyces cerevisiae S288C SNO1, SNO2, SNO3, SNZ1, SNZ2, SNZ3; Arabidopsis thaliana PDX11, PDX13, PDX2; Bacillus subtilis subsp. subtilis str. 168 pdxS, pdxT]: D-ribose 5-phosphate + D-glyceraldehyde 3-phosphate + L-glutamine = pyridoxal 5'-phosphate + L-glutamate + 3 H2O + phosphate
   note: natural substrates
   ids: SABIO-RK 16213; BRENDA BR50350,BS426244
- spontaneous reaction (EC 0.0.0.0); 4-hydroxythreonine-4-phosphate dehydrogenase (EC 1.1.1.262) [Escherichia coli K-12 pdxA]: (2S)-2-amino-3-oxo-4-phosphonooxybutanoate + H+ = 3-amino-1-hydroxyacetone 1-phosphate + CO2
   note: spontaneous   second step of two-step reaction (see R05837, R05681+R07406); natural substrates
   ids: KEGG R07406; BRENDA BR52880,BS371620
- 4-hydroxythreonine-4-phosphate dehydrogenase (EC 1.1.1.262) [Escherichia coli K-12 pdxA]: 4-(phosphohydroxy)-L-threonine + NAD+ = 2-amino-3-oxo-4-phosphohydroxybutyrate + NADH
   note: first step of two-step reaction (see R05837, R05681+R07406); natural substrates
   ids: KEGG R05681; BRENDA BS139544
- pyridoxal 5'-phosphate synthase (EC 1.4.3.5) [Homo sapiens PNPO; Mus musculus Pnpo; Saccharomyces cerevisiae S288C PDX3; Escherichia coli K-12 pdxH; Arabidopsis thaliana PPOX1, PPOX2]: pyridoxine 5'-phosphate + O2 = pyridoxal 5'-phosphate + H2O2
   note: natural substrates
   ids: KEGG R00278; MetaCyc PNPOXI-RXN; SABIO-RK 778; BRENDA BR48819
- pyridoxal 5'-phosphate synthase (EC 1.4.3.5) [Homo sapiens PNPO; Mus musculus Pnpo; Saccharomyces cerevisiae S288C PDX3; Escherichia coli K-12 pdxH; Arabidopsis thaliana PPOX1, PPOX2]: pyridoxamine 5'-phosphate + H2O + O2 = pyridoxal 5'-phosphate + NH3 + H2O2
   note: natural substrates
   ids: KEGG R00277; MetaCyc PMPOXI-RXN; SABIO-RK 777; BRENDA BR36881
Gene names in square brackets are Swiss-Prot proteins with that EC number.